no2-dependent il-12 pathway in nk cells
Signed pathway graph from BioCarta. Organism: Homo sapiens.
Genes (5): IFNG, JAK2, NOS2, STAT4, TYK2

- IL-12 promotes (+) interleukin-12 biosynthetic process (process)
- L-arginine activates or gives rise to (+) NO; L-citrulline
- NO activates or gives rise to (+) STAT4
- NO suppresses (-) interleukin-12 biosynthetic process (process)
- IL-12/IL-12R is a complex of IL-12, IL-12R
- IL-12/IL-12R activates or gives rise to (+) JAK2
- JAK2 activates or gives rise to (+) TYK2
- TYK2 activates or gives rise to (+) STAT4
- STAT4 activates or gives rise to (+) STAT4
- STAT4 activates transcription of (+) IFNG
- IFNG promotes (+) positive regulation of natural killer cell mediated cytotoxicity (process)
- L:-NIL activates or gives rise to (+) NOS2A
- NOS2A activates or gives rise to (+) L-citrulline